Organism: Homo sapiens
Category: Metabolic

Summary
Metabolites of Triprolidine are predicted with biotransformer.

Proteins
Cytochrome P450 3A4 (CYP3A4, P08684)

Compounds and other labels in the diagram
Liver; Triprolidine

References
PMID 35536252

Pathway: Triprolidine Predicted Metabolism Pathway (PW176413)